Candidate Homo sapiens genes, from OCR of the figure and alias matching: SS3, TNF, HDAC1, TBXA2R, GRM2, ACE, S1PR4, CTSB, ABCG2, CASP3, ACHE, ABCB1, ESR2, PLA2G1B, CDC42, OPRD1, CNR1, AR, HTR2A, S1PR2, PPARG, CTSG, NR3C1, CASR, NOS2, THRA, PPARA, CYP2C19, TLR9, HSP90AA1, APP, CYP2C9, PTGS2, DNMT1, CSNK2A1, ICAM1, PTGES, AHR, NOS3, HDAC2, SLC6A4, BCL2A1, RARB, TOP1, CNR2, MAOB, PTGFR, ESR1, RXRA, PTPN1, RARA, RELA, PTPRC, CYP1A2, SIRT1, MME, CHRM2, HDAC3, CXCR3, GRIN2B, CYP17A1, CHRM1, TERT, OPRM1, MAPK10, CYP19A1, CASP9, ADRA2C
Candidate Mus musculus genes, from OCR of the figure and alias matching: tm, Tnf, Hdac1, Tbxa2r, Grm2, Ace, S1pr4, Ctsb, Abcg2, Casp3, Ache, Esr2, Pla2g1b, Cdc42, Oprd1, Cnr1, Ar, Htr2a, S1pr2, Pparg, Ctsg, Nr3c1, Casr, Nos2, Thra, Ppara, Tlr9, Hsp90aa1, App, Ptgs2, Dnmt1, Csnk2a1, Icam1, Ptges, Ahr, Nos3, Hdac2, Slc6a4, Rarb, Top1, Cnr2, Maob, Ptgfr, Esr1, Rxra, Ptpn1, Rara, Rela, Ptprc, Cyp1a2, Sirt1, Mme, Chrm2, Hdac3, Cxcr3, Grin2b, Cyp17a1, Chrm1, Tert, Oprm1, Mapk10, Cyp19a1, Mmp2, Casp9, Adra2c

Caption: The C-T-P network of Formula 9002A. The outermost green square represents the active component, the red triangle for the pathway, and the yellow oval in the middle for the core targets.
Paper: Pharmacodynamics, Network Pharmacology, and Pharmacokinetics of Chinese Medicine Formula 9002A in the Treatment of Alzheimer’s Disease. Chunlan Tang, et al. Front Pharmacol. 2022;13:849994. PMC9026172, F5
Pathway figure: Pharmacodynamics, Network Pharmacology, and Pharmacokinetics of Chinese Medicine Formula 9002A in the Treatment of Alzheimer’s Disease
